Organism: Homo sapiens

Steps in order:

1. Binding
Inputs: Mae [chromatin] + PntP2_p {phosphorylated} [nucleus]
Outputs: PntP2_p:Mae [nucleus]
Where:
  Mae = complex of coding region (IMR_0003029) (DNA), responsive element (IGS_0000028) (DNA)
  PntP2_p:Mae = complex of PntP2_p {phosphorylated}, Mae
References, PMID: 17092823, 16771628
Follows, from another pathway: ERK cascade ( EGF signaling pathway Diagram )
Leads to: step 2

2. Transcription
Template: coding region (IMR_0003029) (DNA) [chromatin]
Product: mRNA(Mae) (IGS_0000040) [nucleus]
Regulated by: PntP2_p {phosphorylated} [nucleus]
References, PMID: 17092823
Leads to: step 3

3. Translocation
Inputs: mRNA(Mae) (IGS_0000040) [nucleus]
Outputs: mRNA(Mae) (IGS_0000040) [cytosol]
References, PMID: 17092823
Leads to: step 4

4. Translation
Template: mRNA(Mae) (IGS_0000040)
Product: Mae (edl)
Location: cytosol
References, PMID: 17092823

Genes (3): IGS_0000028, IGS_0000040, IMR_0003029
Drosophila melanogaster genes: edl, pnt

These steps make up the pathway: Gene expression of Mae by PntP2 ( EGF signaling pathway Diagram )
INOH (Pathway Commons 12) MI0022946

References, PMID: 17092823